MNXR131490: UDP-D-xylose:beta-D-glucoside alpha-1,3-D-xylosyltransferase

Reaction: UDP (MNXM1102128) + 2-(Pyridin-2-ylamino)ethyl 3-O-alpha-D-xylopyranosyl-beta-D-glucopyranoside (MNXM165659) = UDP-alpha-D-xylose (MNXM1363954) + 2-(Pyridin-2-ylamino)ethyl beta-D-glucopyranoside (MNXM165660)
Not balanced or not checked.
EC numbers: 2.4.2.42 (UDP-D-xylose:beta-D-glucoside alpha-1,3-D-xylosyltransferase)

The same reaction in each source database:
- SABIO-RK 12756: UDP-D-xylose + 2-(Pyridin-2-ylamino)ethyl beta-D-glucopyranoside = UDP + 2-(Pyridin-2-ylamino)ethyl 3-O-alpha-D-xylopyranosyl-beta-D-glucopyranoside
